MNXR102245: 2 oxodicarboylate transporter mitochondrial

Reaction: 2-oxoglutarate (MNXM1368744) [side 1] + 2-oxaloglutaric acid (MNXM2929) [side 2] = 2-oxoglutarate (MNXM1368744) [side 2] + 2-oxaloglutaric acid (MNXM2929) [side 1]
Mass and charge balanced. Transport between compartments.
Compounds:
- 2-oxoglutarate (MNXM1368744; chebi:16810), C5H4O5, charge -2, SMILES O=C([O-])CCC(=O)C(=O)[O-]
- 2-oxaloglutaric acid (MNXM2929; chebi:7814), C7H8O7, charge 0, SMILES O=C(O)CCC(C(=O)O)C(=O)C(=O)O

The same reaction in each source database:
- BiGG OXO2Ctm (2 oxodicarboylate transporter mitochondrial): 2-Oxoglutarate [cytosol] + Oxaloglutarate C7H5O7 [mitochondrion] = 2-Oxoglutarate [mitochondrion] + Oxaloglutarate C7H5O7 [cytosol]
- ModelSEED rxn09730 (Mitochondrial 2-oxodicarboxylate carrier 1; 2-oxodicarboxylate carrier 1; 2-oxodicarboylate transporter; ODC1): 2-Oxoglutarate [outside] + Oxaloglutarate [inside] = 2-Oxoglutarate [inside] + Oxaloglutarate [outside]
